Organism: Homo sapiens

Regulation collected from pathway and interaction resources:
- Signalling regulators without a cited paper, each inhibits [this gene product]: TPI1 [Wang]
- SP1 (Transcription factor Sp1) induces transcription of [this gene product] [TRRUST, DoRothEA confidence D; PMID 17805539]
- SP3 (Transcription factor Sp3) induces transcription of [this gene product] [TRRUST, DoRothEA confidence D; PMID 17805539]
- Small molecules without a cited paper, each acts on [this gene product]: 3385 [CancerDrugsDB]
- Binding partners, no direction known: FOXO6 [KEGG]; [this gene product] [HINT, HPRD; PMID 16803458, 19555658, 1590793]

Intercellular roles and location: extracellular, intracellular, ligand

Target: TYMP
Identifier: P19971
Protein name: Thymidine phosphorylase